microRNA: hsa-miR-611
Species: Homo sapiens
Database: miRTarBase
Content: experimentally tested microRNA to target interactions; genes are those of the organism named

Weak evidence from HITS-CLIP, PMID 23313552 (1):
- UBE2Z (ubiquitin conjugating enzyme E2 Z)

Weak evidence from HITS-CLIP, PMID 23824327 (1):
PLAAT3

Weak evidence from PAR-CLIP, PMID 20371350 (1):
- ZNF264 (zinc finger protein 264)

Weak evidence from PAR-CLIP, PMID 21572407 (3):
- PPP1R3B (protein phosphatase 1 regulatory subunit 3B)
- HOXA3 (homeobox A3)
- RAB5IF (RAB5 interacting factor)

Weak evidence from PAR-CLIP, PMID 22100165 (1):
- ZNF74 (zinc finger protein 74)

Weak evidence from PAR-CLIP, PMID 23446348 (1):
- GDI1 (GDP dissociation inhibitor 1)

Weak evidence from PAR-CLIP, PMID 23592263 (6):
- BCL7A (BAF chromatin remodeling complex subunit BCL7A)
- SCAMP4 (secretory carrier membrane protein 4)
- RFX2 (regulatory factor X2)
- ERGIC2 (ERGIC and golgi 2)
- ARHGAP39 (Rho GTPase activating protein 39)
- NFIC (nuclear factor I C)

Weak evidence from PAR-CLIP, PMID 26701625 (2):
TM9SF4, ELL

Weak evidence from PAR-CLIP, PMID 27292025 (1):
CARM1
